Thermodynamics of the reactions of 4-hydroxyproline epimerase (EC 5.1.1.8), NIST TECRDB

trans-4-hydroxy-L-proline(aq) = cis-4-hydroxy-D-proline(aq)
  Adams E.; Norton I.L.; J. Biol. Chem.; 239 1525 (1964). Method: ion exchange chromatography. Buffer: Tris (0.05 mol dm-3).
  - K' 0.99, T 298.15 K, pH 8.1, rating B